Schematic representation of sarcosine pathway
Expression of sarcosine metabolism-related proteins in estrogen receptor negative breast cancer according to the androgen receptor and HER-2 status. Min Ju Kim, et al. Int J Clin Exp Pathol. 2015;8(7):7967-7977. PMC4555691, F1

Possible Homo sapiens genes, matched automatically to the figure's text: GNMT, SARDH, PIPOX
